COX20 (Homo sapiens): relations recorded in Comparative Toxicogenomics Database
This database curates links between chemicals and genes. Its gene-to-gene pairs are inferred by rule, often only because both genes are linked to the same chemical, so the cited papers may not show a direct effect.

COX20 has its expression controlled by INS [PMID 28628672].
COX20 has its state changed by ABCB1 [PMID 25728017, 28903495]; ALAD [PMID 16341691, 19515364, 20510440, 28903495, 30025905, 30081045]; ALDH2 [PMID 28212632, 28903495]; BACH1 [PMID 28903495, 36096218]; GCLM [PMID 25728017, 28903495]; GSTT1 [PMID 25728017, 28903495]; HECTD4 [PMID 28212632, 28903495]; MT2A [PMID 22005883, 28903495]; MYL2 [PMID 28212632, 28903495]; SLC11A2 [PMID 25483413, 28903495]; SLC4A7 [PMID 17687451, 28903495]; STIM1 [PMID 24953315, 28903495]; TRPC1 [PMID 24953315, 28903495]; VDR [PMID 19515364, 20692022, 23433214, 28903495].
COX20 is affected by 3-isobutyl-1-methyl-7H-xanthine [PMID 28628672]; 4,4'-sulfonyldiphenol [PMID 28628672, 34186270]; Silver [PMID 26014281]; aflatoxin B1 [PMID 27153756]; all-trans-retinoic acid [PMID 23724009]; aristolochic acid A [PMID 33212167]; atrazine [PMID 22378314]; benzo[a]pyrene diol epoxide I [PMID 26238291]; bisphenol A [PMID 33376534, 34186270]; cyclosporin A [PMID 25562108]; dexamethasone [PMID 28628672]; doxorubicin [PMID 29803840]; ethyl methanesulfonate [PMID 23649840]; indometacin [PMID 28628672]; ivermectin [PMID 32959892]; lead(0) [PMID 28903495]; methyl methanesulfonate [PMID 23649840]; perfluorohexanesulfonic acid [PMID 25812627]; perfluorooctane-1-sulfonic acid [PMID 25812627]; perfluorooctanoic acid [PMID 25812627, 26879310]; quercetin [PMID 21632981]; temozolomide [PMID 31758290]; valproic acid [PMID 23179753, 25979313].